Relations of Homo sapiens RARRES2 in Comparative Toxicogenomics Database, through Pathway Commons
Pathway Commons computed the links between genes from records about chemicals. Many just mean that two genes share a chemical or a treatment in the cited papers.

RARRES2 changes the state of IL10; IL12A; IL12B; IL6; TNF.
RARRES2 controls expression of CD80; CD86; CEBPA; EDN1; EDNRB; FLT1; IRF8; VEGFA.
RARRES2 has its expression controlled by NOG [PMID 27188386]; TGFB1 [PMID 30165855]; TP53 [PMID 19946333].
RARRES2 is affected by 17beta-estradiol [PMID 23019147, 29653259, 30165855]; 2,3,7,8-tetrachlorodibenzodioxine [PMID 19684285, 20106945, 21632981, 27913140]; 3,3',5,5'-tetrabromobisphenol A [PMID 29653259]; 5-fluorouracil [PMID 16709241]; 8-Br-cAMP [PMID 22079614]; CGP 52608 [PMID 28238834]; GW 9662 [PMID 29653259]; Licochalcone B [PMID 33647349]; Rosiglitazone [PMID 29653259]; S3I-201 [PMID 25617244]; Tetrachlorobisphenol A [PMID 29653259]; Vitamin E [PMID 19244175]; aflatoxin B1 [PMID 19770486, 27153756]; all-trans-retinoic acid [PMID 23724009]; belinostat [PMID 26272509, 27188386]; benzo[a]pyrene [PMID 20064835, 22228805, 27901495]; bis(2-ethylhexyl) phthalate [PMID 31163220]; bisphenol A [PMID 29653259, 30816183, 30903817, 32528016, 34947998, 35479511]; cadmium atom [PMID 35301059]; carbamazepine [PMID 25979313]; copper(II) sulfate [PMID 19549813]; cycloheximide [PMID 19684285]; cyclosporin A [PMID 20106945, 21632981, 25562108, 27989131]; dexamethasone [PMID 25047013]; dorsomorphin [PMID 27188386].
RARRES2 is affected by entinostat [PMID 26272509, 27188386]; fulvestrant [PMID 29653259]; methylmercury chloride [PMID 28001369]; nickel atom [PMID 25583101]; panobinostat [PMID 26272509, 27188386]; paracetamol [PMID 22230336]; progesterone [PMID 18037150]; quercetin [PMID 21632981]; rotenone [PMID 29955902]; silicon dioxide [PMID 25895662]; sunitinib [PMID 31533062]; torcetrapib [PMID 25617244]; tris(2-butoxyethyl) phosphate [PMID 29024780]; valproic acid [PMID 24383497, 24935251, 26272509, 27188386, 28001369].
RARRES2 is in a complex with RORA.